HBsAg folding and secretion pathways(A) HBsAg and Dane particle formation under normal conditions
Unveiling DNAJB12 and DNAJB14 as crucial chaperones in hepatitis B and D virus particle morphogenesis. Léna Angelo, et al. iScience. 2026 Feb 20;29(2). PMC12890720, F7

Model for HBsAg folding and secretion pathways(A) HBsAg and Dane particle formation under normal conditions. When DNAJB12 and DNAJB14 are present, L- and S-HBsAg isoforms are properly folded (here, only L-HBsAg is represented). After folding, HBsAg assembles to form either circular SVPs secreted through the ERGIC pathway or filamentous SVPs and Dane particles secreted through the MVB pathway.(B) HBsAg and Dane particles formation under DNAJB12 or DNAJB14 KD. When DNAJB12 is KD, both L- and S-HBsAg isoforms are misfolded and sent to proteasomal degradation, leading to no SVP formation and secretion and no Dane particle or infectious HDV virion (not represented here) formation and secretion. When DNAJB14 is KD, HBsAg isoforms are still properly folded and assemble to form SVPs secreted through the ERGIC pathway. Conversely, no Dane particle nor infectious HDV virions (not represented here) were observed
